A compound

Properties:
Formula: C35H48N8O11S
Exact mass: 788.3163
Mol weight: 788.87

Pathways:
Bile secretion (map04976)

Classification:
Natural toxins > Fungal toxins > Mushroom toxins > Cyclic peptides

The compound described above: Phalloidin
KEGG compound C08439
Also called: Phalloidine

Cross-references:
CAS: 17466-45-4
PubChem: 10633
ChEBI: 8040
KNApSAcK: C00001519
J-GLOBAL: J152.082B
